Secreted Frizzled Related Proteins in Cardiovascular and Metabolic Diseases
Secreted Frizzled Related Proteins in Cardiovascular and Metabolic Diseases. Hua Guan, et al. Front Endocrinol (Lausanne). 2021;12:712217. PMC8417734, F2

The Wnt signaling pathway regulated by SFRPs. In the inactive state of Wnt, SFRPs sequestered Wnt proteins via either CRD or NTR domain and prevent them from binding to the frizzled receptor. SFRPs can also bind to Frizzled receptor via CRD domain to block Wnt signal transduction (left). In the active state of Wnt, SFRPs form inactive complexes by their own and Wnt proteins directly bind to Frizzled receptor; or SFRPs form complex with Wnts and interact with Frizzled receptor to promote Wnt signal transduction (right). The Wnt proteins then activate at least three different downstream signaling pathways: the canonical Wnt-β-catenin, the non-canonical planar cell polarity (PCP) and the Wnt-Ca2+ pathways.

Possible Homo sapiens genes, matched automatically to the figure's text: LRP5, CDK14, FBXW7, ZNRF3, RNF43, LGR5, APC, LRP6, CTNNB1, ROR2, ROR1, CKB, RHOA, ATF2, JUN, CDC42
